# 2-oxo-acid carboxy-lyase (aldehyde-forming)
KEGG reaction R00636

Equation:
2-Oxo acid <=> Aldehyde + CO2

Compounds:
CO2 (C00011, CO2)
Aldehyde (C00071, CHOR)
2-Oxo acid (C00161, C2HO3R)

Substrate-product pairs:
Aldehyde / 2-Oxo acid (RC00343)

Enzymes:
pyruvate decarboxylase (EC 4.1.1.1)

Comment:
general reaction (see R00224)

Cross-references:
RHEA: 11631
